Organism: Homo sapiens
Source: PhosphoSitePlus regulatory sites

Modified sites with a known effect (1):
- S327 phosphorylation: SAPSASAsPTETGPP | function: intracellular localization | process: carcinogenesis, induced; apoptosis, inhibited; transcription, altered; signaling pathway regulation | note: AurA/SOXB/FOXK1 signaling pathway | PMID 32550913

Protein: SOX8 (SRY-box transcription factor 8)
Protein type: DNA-binding
UniProt: P57073
